Reaction: (R)-carnitine + a [Co(I) quaternary-amine-specific corrinoid protein] + H(+) = a [methyl-Co(III) quaternary-amine-specific corrinoid protein] + (3R)-4-(dimethylamino)-3-hydroxybutanoate
Mass and charge balanced.
Compounds:
- (R)-carnitine (MNXM1105737; chebi:16347), C7H15NO3, charge 0, SMILES C[N+](C)(C)C[C@H](O)CC(=O)[O-]
- a [Co(I) quaternary-amine-specific corrinoid protein] (MNXM1134243; metacycM:CoI-MtpC-Proteins), C54H79CoN14O9*2, charge 0, SMILES [*]N[C@@H](CC1=CNC=[N+]1[Co-4]123N4C5=C(C)C6=[N+]1C(=CC1=[N+]2C(=C(C)C2=[N+]3[C@@](C)([C@H]4[C@H](CC(N)=O)[C@@]5(C)CCC(=O)NC[C@@H](C)O)[C@@](C)(CC(N)=O)[C@@H]2CCC(N)=O)[C@@](C)(CC(N)=O)[C@@H]1CCC(N)=O)C(C)(C)[C@@H]6CCC(N)=O)C([*])=O
- H(+) (MNXM1; mnx:PROTON), H, charge 1, SMILES [H+]
- a [methyl-Co(III) quaternary-amine-specific corrinoid protein] (MNXM1134515; metacycM:Methylated-MtpC-Proteins), C55H82CoN14O9*2, charge 1, SMILES [*]N[C@@H](CC1=CNC=[N+]1[Co-3]123(C)N4C5=C(C)C6=[N+]1C(=CC1=[N+]2C(=C(C)C2=[N+]3[C@@](C)([C@H]4[C@H](CC(N)=O)[C@@]5(C)CCC(=O)NC[C@@H](C)O)[C@@](C)(CC(N)=O)[C@@H]2CCC(N)=O)[C@@](C)(CC(N)=O)[C@@H]1CCC(N)=O)C(C)(C)[C@@H]6CCC(N)=O)C([*])=O
- (3R)-4-(dimethylamino)-3-hydroxybutanoate (MNXM1374505; chebi:183234), C6H13NO3, charge 0, SMILES C[NH+](C)C[C@H](O)CC(=O)[O-]

The same reaction in each source database:
- MetaCyc: L-carnitine + a [Co(I) quaternary-amine-specific corrinoid protein] + H+ => L-norcarnitine + a [methyl-Co(III) quaternary-amine-specific corrinoid protein]

Names: L-carnitine--corrinoid protein Co-methyltransferase
EC numbers: 2.1.1.383 (L-carnitine--corrinoid protein Co-methyltransferase)
Source identifiers: MetaCyc RXN-22574
MetaNetX MNXR199398
